Pathway figure: Wnt signaling: Essential roles in osteoblast differentiation, bone metabolism and therapeutic implications for bone and skeletal disorders
Paper: Wnt signaling: Essential roles in osteoblast differentiation, bone metabolism and therapeutic implications for bone and skeletal disorders. Rexhina Vlashi, et al. Genes Dis. 2023 Jul;10(4):1291-1317. PMC10311035, F2
Text mining of the figure suggests these Homo sapiens genes: DKK1, APC, SOST, CTNNB1, SMAD1, SMAD5, SMAD4, NF2, MST1, LATS1, LATS2, DLL1, DLL4, DLL3, SMO, SUFU, CDH1, SFRP1, HEY

Caption: Cross-functional signaling between Wnt and other signaling pathways in osteoblasts. Wnt and Bmp: Wnt/β-catenin signaling is stimulated by Bmp signaling activity by creating β-catenin/TCF/LEF/RUNX2 complex thus increasing the Wnt expression, inhibiting DVL and decreasing BTRC expression, oppositely Wnt signaling is inhibited when Bmp activates Wnt antagonist Dkk 1 and Sost expression thus preventing β-catenin translocation in the nucleus. Wnt and TGF-β: TGF-β stimulates Wnt ligands gene expression to increase and Axin protein gene expression to decrease via Wnt signaling activation. Wnt, BMP and FGF: FGF expression is increased by Bmp signaling and vice versa, thus indirectly increasing and decreasing DKK levels, respectively. The Fgf-mediated activation of P13K-AKT pathway or MAP kinase pathway causes the GSK-3β to phosphorylate and further translocate β-catenin into the nuclei while the inhibition of SNAIL phosphorylation hinders the E-cadherin-mediated translocation of β-catenin into the nuclei. Wnt and Hippo: In the nucleus, YAP forms transcriptional complexes with TEADs (Transcriptional enhanced associate domains), inducing downstream gene expression. Wnt and Hh: Smoothened (SMO) catalyzes a series of reactions in order to release glioma-associated oncogene (GLI) from the deactivated compound and translocate it to the nucleus to operate target gene expression. During the post-translational modification (PTM) phase, GLI and Suppressor of fused homolog (SUFU) negatively regulate the Hh signaling and hinder β-catenin to translocate to the nuclei, while Smoothened positively promotes β-catenin production. Wnt and Notch: Notch proteins initiate the expression of Hes and Hey genes thus hindering the well-functioning of Wnt signaling and restricting β-catenin-mediated transcription. Wnt and PDGF: PDGF signaling pathway can stimulate the SMAD1/5/8/RUNX2 complex to induce gene production and guide the differentiation of bone.
